Ortholog: oxidation protein CepF
KEGG ortholog K16446
Symbol: cepF, oxyB, CYP165B3

Pathways:
  Biosynthesis of vancomycin group antibiotics (map01055)

Functional classification:
  KEGG Orthology (KO) > Brite Hierarchies > Protein families: metabolism > Polyketide biosynthesis proteins
  KEGG Orthology (KO) > Brite Hierarchies > Protein families: metabolism > Cytochrome P450
  Polyketide biosynthesis proteins > Nonribosomal peptide tailoring proteins > Oxygenase
  Cytochrome P450 > Cytochrome P450, bacteria type > CYP165 family

Cross-references:
  COG: COG2124

References:
  Xu L et al. Complete genome sequence and comparative genomic analyses of the vancomycin-producing Amycolatopsis orientalis. BMC Genomics 15:363 (2014) doi:10.1186/1471-2164-15-363
  Zerbe K et al. Crystal structure of OxyB, a cytochrome P450 implicated in an oxidative phenol coupling reaction during vancomycin biosynthesis. J Biol Chem 277:47476-85 (2002) doi:10.1074/jbc.M206342200
